Signalling family: Signaling by Teneurin
Organism: Homo sapiens
Source: CellPhoneDB v5

Ligand -> receptor pairs (+ joins subunits):
1. TENM4 -> ADGRL1 (ligand-receptor; PMID 29100073, 31354411)
2. TENM4 -> ADGRL2 (ligand-receptor; PMID 29100073, 31354411)
3. TENM4 -> ADGRL3 (ligand-receptor; PMID 29100073, 31354411)
4. TENM2 -> ADGRL1 (ligand-receptor; PMID 29100073, 31354411)
5. TENM2 -> ADGRL2 (ligand-receptor; PMID 29100073, 31354411)
6. TENM2 -> ADGRL3 (ligand-receptor; PMID 29100073, 31354411)
7. TENM3 -> ADGRL1 (ligand-receptor; PMID 29100073, 31354411)
8. TENM3 -> ADGRL2 (ligand-receptor; PMID 29100073, 31354411)
9. TENM3 -> ADGRL3 (ligand-receptor; PMID 29100073, 31354411)
10. TENM1 -> ADGRL1 (ligand-receptor; PMID 29100073, 31354411)
11. TENM1 -> ADGRL2 (ligand-receptor; PMID 29100073, 31354411)
12. TENM1 -> ADGRL3 (ligand-receptor; PMID 29100073, 31354411)

Ligand-side genes: TENM1 (Teneurin-1); TENM2 (Teneurin-2); TENM3 (Teneurin-3); TENM4 (Teneurin-4)
Receptor genes: ADGRL1 (Adhesion G protein-coupled receptor L1); ADGRL2 (Adhesion G protein-coupled receptor L2); ADGRL3 (Adhesion G protein-coupled receptor L3)